Nrbf2 (MGI:MGI:1354950)
Organism: Mus musculus
Type: Gene Ontology causal activity model

Annotated activities:
- Nrbf2 acts causally upstream of or within regulation of transcription by RNA polymerase II [PMID 10786636]
- Nrbf2 has nuclear receptor binding [PMID 10786636]
- Nrbf2 has transcription coactivator activity [PMID 10786636]
Other statements:
- Nrbf2 (part of transcription regulator complex) [PMID 10786636]